# Interleukin-1 receptor-like 1 (gene IL1RL1, UniProt Q01638, HMDBP12408); also called Protein ST2

Organism: Homo sapiens
EC: 3.2.2.6
Specific function: Receptor for interleukin-33 (IL-33); signaling requires association of the coreceptor IL1RAP. Its stimulation recruits MYD88, IRAK1, IRAK4, and TRAF6, followed by phosphorylation of MAPK3/ERK1 and/or MAPK1/ERK2, MAPK14, and MAPK8. Possibly involved in helper T-cell function.Inhibits IL-33 signaling.
Domains: I-set (PF07679), TIR (PF01582)

## Pathways
Cytokine-cytokine receptor interaction (map04060)

## Gene Ontology
Biological process: signal transduction; immune response; positive regulation of inflammatory response; negative regulation of interferon-gamma production; negative regulation of T-helper 1 type immune response; positive regulation of interleukin-5 production; interleukin-33-mediated signaling pathway; positive regulation of macrophage activation; positive regulation of chemokine production
Cellular component: cytosol; integral to membrane; plasma membrane; extracellular region; external side of plasma membrane; focal adhesion
Molecular function: interleukin-33 binding; cytokine receptor activity; interleukin-33 receptor activity; NAD(P)+ nucleosidase activity; NAD+ nucleotidase, cyclic ADP-ribose generating; interleukin-1 receptor activity

## References
PMID 14702039, PMID 15815621, PMID 15489334, PMID 15340161, PMID 14759258, PMID 16286016, PMID 19836339, PMID 1482686, PMID 10527832, PMID 10936050, PMID 11478810, PMID 19508382, PMID 23980170